Organism: Homo sapiens
EC: 3.6.4.13
Specific function: May play a role in later stages of the processing of the pre-ribosomal particles leading to mature 60S ribosomal subunits. Has intrinsic ATPase activity.

## Associated metabolites
Adenosine triphosphate; Water; ADP; Phosphate

## Gene Ontology
Biological process: rRNA processing
Cellular component: nucleolus
Molecular function: ATP-dependent RNA helicase activity; ATP-dependent helicase activity; nucleic acid binding; RNA binding; ATP binding

Protein: Probable ATP-dependent RNA helicase DDX56 (gene DDX56, UniProt Q9NY93, HMDBP11687, locus 7p13); also called ATP-dependent 61 kDa nucleolar RNA helicase, DEAD box protein 21, DEAD box protein 56